(24E)-4alpha-hydroxymethyl-stigmasta-7,24(241)-dien-3beta-ol (cpd46797) in ModelSEED biochemistry

formula C30H50O2, charge 0, mass 442.724; SMILES C/C=C(\CC[C@@H](C)[C@H]1CC[C@H]2C3=CC[C@H]4[C@H](CO)[C@@H](O)CC[C@]4(C)[C@H]3CC[C@]12C)C(C)C; InChIKey NUAGPLGAOGOSCQ-NRDKRAFPSA-N

MetaCyc CPD-24187

Formed in:
- O2 + 2 H+ + 2 FERROCYTOCHROME-B5 + (24E)-24-ethylidenelophenol <=> H2O + 2 FERRICYTOCHROME-B5 + (24E)-4alpha-hydroxymethyl-stigmasta-7,24(241)-dien-3beta-ol (rxn59687)
Consumed in:
- O2 + 2 H+ + 2 FERROCYTOCHROME-B5 + (24E)-4alpha-hydroxymethyl-stigmasta-7,24(241)-dien-3beta-ol <=> 2 H2O + 2 FERRICYTOCHROME-B5 + (24E)-4alpha-formyl-stigmasta-7,24(241)-dien-3beta-ol (rxn60450)